A human disease entry

## Genes
* TBX3 (T-box transcription factor 3)

Name of this disease: Ulnar-mammary syndrome
KEGG disease H00637
Also called: Schinzel syndrome
Category: Congenital malformation

Ulnar-mammary syndrome (UMS) is an autosomal dominant disorder caused by haploinsufficiency of the TBX3 gene. It is characterized by bilateral hypoplasia or aplasia of upper limbs on the ulnar side, mammary and apocrine gland hypoplasia, and genital abnormalities. Delayed puberty is one of the recognized features in UMS.

## Classification
* Human diseases in ICD-11 classification > 20 Developmental anomalies > Multiple developmental anomalies or syndromes > LD2F  Syndromes with multiple structural anomalies, without predominant body system involvement

## Cross-references
* ICD-11: LD2F.1Y
* MeSH: C536937
* OMIM: 181450

## References
* Linden H et al. Ulnar Mammary syndrome and TBX3: expanding the phenotype. Am J Med Genet A 149A:2809-12 (2009) doi:10.1002/ajmg.a.33096
* Joss S et al. The face of Ulnar Mammary syndrome? Eur J Med Genet 54:301-5 (2011) doi:10.1016/j.ejmg.2010.12.010
* Klopocki E et al. Ulnar-mammary syndrome with dysmorphic facies and mental retardation caused by a novel 1.28 Mb deletion encompassing the TBX3 gene. Eur J Hum Genet 14:1274-9 (2006) doi:10.1038/sj.ejhg.5201696
* Bamshad M et al. Mutations in human TBX3 alter limb, apocrine and genital development in ulnar-mammary syndrome. Nat Genet 16:311-5 (1997) PMID:9207801
